Text mining of the figure suggests these Homo sapiens genes: LATS2, YAP1, TAFAZZIN, WWTR1, BAX, VEGFA, VEGFB, VEGFC, VEGFD, PGF, BCL2, CCN2, CCN1

Caption: A mechanism map depicting the role of the miR-224-3p/LATS2/Hippo-YAP axis in the progression of retinoblastoma. miR-224-3p targets and negatively regulates LATS2 to inhibit the YAP/TAZ phosphorylation, whereby the Hippo signaling pathway activation is inhibited; following that, the downstream genes CTGF and CYR61 are upregulated, by which the apoptosis of retinoblastoma cells is suppressed while proliferation and angiogenesis are promoted.
Paper: Downregulation of microRNA-224-3p Hampers Retinoblastoma Progression via Activation of the Hippo-YAP Signaling Pathway by Increasing LATS2. Lili Song, et al. Invest Ophthalmol Vis Sci. 2020 Mar;61(3):32. PMC7401717, F8
Pathway figure: Mechanism map depicting the role of the miR-224-3p/LATS2/Hippo-YAP axis in the progression of retinoblastoma
